Organism: Escherichia coli K-12 MG1655
EC: 5.6.2.2
General function: sister chromatid cohesion
Specific function: Topoisomerase IV is essential for chromosome segregation. It relaxes supercoiled DNA. Performs the decatenation events required during the replication of a circular DNA molecule. MukB stimulates the relaxation activity of topoisomerase IV and also has a modest effect on decatenation.

Gene Ontology
Function: ATP binding; chromosome; chromosome organization; chromosome segregation; DNA binding; DNA topoisomerase complex (ATP-hydrolyzing); DNA topoisomerase type II (ATP-hydrolyzing) activity; DNA topological change; DNA unwinding involved in DNA replication; magnesium ion binding; nucleoid; plasmid partitioning; response to antibiotic; sister chromatid cohesion

Protein: DNA topoisomerase 4 subunit B (parE, b3030, UniProt P20083)